Gluconeogenesis, 3-dehydroquinate biosynthesis II in Methanothermobacter marburgensis str. Marburg
Subsystem of Casini2022 - Methanothermobacter marburgensis Marburg (BioModels MODEL2211290003), a genome-scale metabolic model of Methanothermobacter marburgensis str. Marburg. It holds 1 reaction and 1 gene.

1. tpiA:Triosephosphate isomerase (TPI), EC 5.3.1.1
   D-Glyceraldehyde 3-phosphate, Glyceraldehyde 3-phosphate <-> Glycerone phosphate, Dihydroxyacetone phosphate  (cytosol)
   Genes: ISG34_07060
   KEGG R01015